Recent strategies aimed at targeting TAMs in combination with ICIs for melanoma treatment
Targeting Tumor-Associated Macrophages to Increase the Efficacy of Immune Checkpoint Inhibitors: A Glimpse into Novel Therapeutic Approaches for Metastatic Melanoma. Claudia Ceci, et al. Cancers (Basel). 2020 Nov;12(11):3401. PMC7698460, F3

Recent strategies aimed at targeting TAMs in combination with ICIs for melanoma treatment. The schematic drawing illustrates agents, evaluated in preclinical studies (brown) or clinical trials (blue) for melanoma treatment, acting through agonistic (green arrows or bracket) or antagonistic (red blunted arrows or brackets) mechanisms, in combination with anti-PD-1/PDL-1 or anti-CTLA-4 mAbs. GM-CSF agonists, CSF-1 antagonists and CSF1R inhibitors hamper a signaling pathway involved in M2-TAMs recruitment and polarization. IDO and ARG-1 inhibitors counteract depletion of tryptophan and arginine reservoir, respectively, both required for T-cell activity. The adenyl cyclase is a feasible target of anti-TAMs approaches since it inhibits TLR dependent pro-inflammatory NF-kB signaling, by increasing cAMP levels and promoting ICER expression. The same signaling pathway is negatively regulated by PI3K, thus justifying the experimental use of molecules targeting PI3K-γ. Consistently, another TAMs reprogramming pharmacological approach is represented by TLR agonists. Finally, the D16F7 mAb, directed against VEGFR-1, counteracts a signaling pathway involved in M2-TAMs chemotaxis and recruitment to the TME. See text for further details.

Text mining of the figure suggests these Homo sapiens genes: PIGF, VEGFA, CD163, ARG1
